diacetylmonoxime
Homo sapiens, Comparative Toxicogenomics Database, MeSH C004717

Diacetylmonoxime affects the localization of protein:
- ACTA2 (PMID 11591817)

Diacetylmonoxime results in decreased uptake of protein:
- TF (PMID 16563724)

Interactions in context:
- diacetylmonoxime inhibits the reaction [cyclohexyl methylphosphonofluoridate binds to and results in decreased activity of ACHE protein] (PMID 22975155)
- diacetylmonoxime inhibits the reaction [Paraoxon binds to and results in decreased activity of ACHE protein] (PMID 22975155)
- diacetylmonoxime inhibits the reaction [Sarin binds to and results in decreased activity of ACHE protein] (PMID 22975155)
- diacetylmonoxime inhibits the reaction [tabun results in decreased activity of ACHE protein] (PMID 22960624)
- diacetylmonoxime inhibits the reaction [VX-agent binds to and results in decreased activity of ACHE protein] (PMID 22975155)
- diacetylmonoxime inhibits the reaction [Demecolcine results in increased activity of CASP3 protein] (PMID 12530016)
